EC 1.14.12.24: 2,4-dinitrotoluene dioxygenase (BRENDA)
Reaction: 2,4-dinitrotoluene + NADH + O2 = 4-methyl-5-nitrocatechol + nitrite + NAD+
Class: Oxidoreductases > Acting on paired donors, with incorporation or reduction of molecular oxygen > With NADH or NADPH as one donor, and incorporation of two atoms of oxygen into the other donor
Synonyms: 2,4-dinitrotoluene dioxygenase, 2,4-DNT dioxygenase, 2,4-DNTDO, DDO, DNT dioxygenase, dntA, DntAc, DNTDO
KEGG pathways: Microbial metabolism in diverse environments; Naphthalene degradation; Nitrotoluene degradation
MetaCyc pathways: 2,4-dinitrotoluene degradation; 2,6-dinitrotoluene degradation; naphthalene degradation (aerobic)

Spanggord, R.J.; Spain, J.C.; Nishino, S.F.; Mortelmans, K.E. Biodegradation of 2,4-dinitrotoluene by a Pseudomonas sp. (1991), Appl. Environ. Microbiol., 57, 3200-3205.
Organisms: Pseudomonas sp., Pseudomonas sp. DNT
Natural substrates and products: 2,4-dinitrotoluene + NADH + O2 <=> 4-methyl-5-nitrocatechol + nitrite + NAD+ [Pseudomonas sp., Pseudomonas sp. DNT]
Substrates and products: 1,2,4-benzenetriol + NADH + O2 -> ? [Pseudomonas sp., Pseudomonas sp. DNT]; 2-nitrotoluene + NADH + O2 -> ? (low activity) [Pseudomonas sp., Pseudomonas sp. DNT]; 3-methyl-4-nitrophenol + NADH + O2 -> ? [Pseudomonas sp., Pseudomonas sp. DNT]; 4-methyl-5-nitrocatechol + nitrite + NAD+ <=> 2,4-dinitrotoluene + NADH + O2 [Pseudomonas sp.]; 4-nitrocatechol + NADH + O2 -> ? (low activity) [Pseudomonas sp.]; no activity with 3-nitrotoluene, 4-nitrotoluene, catechol, 3-nitrocatechol, 3-methylcatechol, and 4-methylcatechol [Pseudomonas sp., Pseudomonas sp. DNT]
Cofactors: NADH [Pseudomonas sp.]
Names used: dntA [Pseudomonas sp.]

Keenan, B.G.; Leungsakul, T.; Smets, B.F.; Wood, T.K. Saturation mutagenesis of Burkholderia cepacia R34 2,4-dinitrotoluene dioxygenase at DntAc valine 350 for synthesizing nitrohydroquinone, methylhydroquinone, and methoxyhydroquinone (2004), Appl. Environ. Microbiol., 70, 3222-3231.
Organisms: Burkholderia cepacia, Burkholderia cepacia R34, Burkholderia sp., Burkholderia sp. DNT
Protein: Q5BM20, dntAb (Q6QUY4), dntAc (Q45695), dntAd (Q6QUY3) (Q5BM20 i.e flavoprotein reductase DntAa, Q6QUY4 i.e iron-sulfur ferredoxin DntAb, Q45695 i.e. large subunit DntAc, Q6QUY3 i.e. small subunit DntAd) [Burkholderia sp., Burkholderia sp. DNT]
Natural substrates and products: 2,4-dinitrotoluene + NADH + O2 -> 4-methyl-5-nitrocatechol + nitrite + NAD+ (highest activity) [Burkholderia cepacia, Burkholderia cepacia R34]
Substrates and products: 2,4-dinitrotoluene + NADH + H+ + O2 -> 4-methyl-5-nitrocatechol + nitrite + NAD+ [Burkholderia sp., Burkholderia sp. DNT]; 2-methoxyphenol + NADH + O2 -> methoxyhydroquinone + NAD+ + H2O [Burkholderia cepacia, Burkholderia cepacia R34]; 2-nitrophenol + NADH + O2 -> nitrohydroquinone + 3-nitrocatechol + NAD+ + H2O [Burkholderia cepacia, Burkholderia cepacia R34]; 3-nitrophenol + NADH + O2 -> 4-nitrocatechol + NAD+ + H2O [Burkholderia cepacia, Burkholderia cepacia R34]; m-cresol + NADH + H+ + O2 -> methylhydroquinone + nitrite + NAD+ (product: no substrate for wild-type. Mutant V350F produces methylhydroquinone at 0.43 nmol/min/mg of protein) [Burkholderia sp., Burkholderia sp. DNT]; m-methoxyphenol + NADH + H+ + O2 -> methoxyhydroquinone + nitrite + NAD+ (product: no substrate for wild-type. Mutant V350F produces methoxyhydroquinone at 0.55 nmol/min/mg of protein) [Burkholderia sp., Burkholderia sp. DNT]; m-nitrophenol + NADH + H+ + O2 -> 4-nitrocatechol + nitrite + NAD+ (product: no substrate for wild-type. Mutant V350F produces 4-nitrocatechol at 0.29 nmol/min/mg of protein) [Burkholderia sp., Burkholderia sp. DNT]; no activity with 2-cresol, 3-methoxyphenol [Burkholderia cepacia, Burkholderia cepacia R34]; naphthalene + NADH + H+ + O2 -> (1R,2S)-cis-1,2-dihydroxy-1,2-dihydronaphthalene + NAD+ (product: mutants V350F and V350M exhibit 10fold enhanced activity towards naphthalene) [Burkholderia sp., Burkholderia sp. DNT]; naphthalene + NADH + O2 -> (1R,3S)-cis-1,2-dihydro-1,2-dihydroxynaphthalene + NAD+ + H2O [Burkholderia cepacia]; o-cresol + NADH + H+ + O2 -> methylhydroquinone + 2-hydroxybenzyl alcohol + nitrite + NAD+ (product: mutant V350F produces methylhydroquinone at 1.52 nmol/min/mg of protein and 2-hydroxybenzyl alcohol at 0.74 nmol/min/mg of protein. Mutant V350M produces methylhydroquinone at 1.97 nmol/min/mg of protein and 2-hydroxybenzyl alcohol at 0.11 nmol/min/mg of protein) [Burkholderia sp.]; o-methoxyphenol + NADH + H+ + O2 -> methoxyhydroquinone + nitrite + NAD+ (product: mutant V350F produces methoxyhydroquinone at 2.5 nmol/min/mg of protein. Mutant V350M produces methoxyhydroquinone at 2.4 mol/min/mg of protein) [Burkholderia sp.]; o-nitrophenol + NADH + H+ + O2 -> nitrohydroquinone + 3-nitrocatechol + nitrite + NAD+ (product: product of wild-type. Mutant V350F produces both nitrohydroquinone at a rate of 0.75 nmol/min/mg of protein and 3-nitrocatechol at a rate of 0.069 nmol/min/mg of protein from o-nitrophenol. Mutant V350M produces both nitrohydroquinone at 0.33 nmol/min/mg of protein and 3-nitrocatechol at 0.089 nmol/min/mg of protein) [Burkholderia sp.]
Variants: V350F (mutant displays significantly increased activity towards o-nitrophenol (47 times), m-nitrophenol (34 times), and o-methoxyphenol (174 times) as well as an expanded substrate range that now includes m-methoxyphenol, o-cresol, and m-cresol) [Burkholderia sp.]; V350F (the mutant of the alpha subunit is inactive with 2,4-dinitrotoluene but shows significantly increased activity towards 2-nitrophenol (47times), 3-nitrophenol (34times), and 2-methoxyphenol (174times) as well as an expanded substrate range that now includes 3-methoxyphenol, o-cresol, and m-cresol (wild type enzyme has no detectable activity for these substrates). The mutant also exhibits 10fold enhanced activity towards naphthalene forming (1R,2S)-cis-1,2-dihydro-1,2-dihydroxynaphthalene) [Burkholderia cepacia]; V350M (mutant displays increased activity towards o-nitrophenol (20 times) and o-methoxyphenol (162 times) as well as novel activity towards o-cresol) [Burkholderia sp.]; V350M (the mutant is inactive with 2,4-dinitrotoluene but displays increased activity towards 2-nitrophenol (20times) and 2-methoxyphenol (162times) as well as novel activity towards 2-cresol compared to the wild type enzyme. The mutant also exhibits 10fold enhanced activity towards naphthalene forming (1R,2S)-cis-1,2-dihydro-1,2-dihydroxynaphthalene) [Burkholderia cepacia]
Cloning: expressed in Escherichia coli TG1 cells [Burkholderia cepacia]
Names used: DDO [Burkholderia cepacia]; DntAc (alpha subunit) [Burkholderia cepacia]

Khleifat, K.M. Characterization of 2,4-dinitrotoluene dioxygenase from recombinant Escherichia coli strain PFJS39: Its direct interaction with vitreoscilla hemoglobin (2010), Bioremediat. J., 14, 38-53.
Organisms: Burkholderia sp., Burkholderia sp. DNT
Natural substrates and products: 2,4-dinitrotoluene + NADH + H+ + O2 -> 4-methyl-5-nitrocatechol + nitrite + NAD+ [Burkholderia sp., Burkholderia sp. DNT]
Cofactors: FAD [Burkholderia sp.]; NAD+ (2fold enhancement of activity in the presence of NAD+) [Burkholderia sp.]; NADH (5fold enhancement of activity in the presence of NADH) [Burkholderia sp.]; NADP+ (2fold enhancement of activity in the presence of NADP+) [Burkholderia sp.]
Metals and ions: Fe2+ (required for activity, 238.5% activity at 1 mM) [Burkholderia sp.]
Activators (+): 2-mercaptoethanol (required for maximal activity, 292.3% activity at 1% (v/v)) [Burkholderia sp.]; ATP (124% activity at 0.1 mM) [Burkholderia sp.]; FMN (230.7% activity at 0.1 mM) [Burkholderia sp.]; GTP (116% activity at 0.1 mM) [Burkholderia sp.]; lipase (176% activity at 1 mg per g wet weight of cells) [Burkholderia sp.]; NADP+ (2fold enhancement of activity in the presence of NADP+) [Burkholderia sp.]; phosphatidylcholine (125% activity at 0.05 mg) [Burkholderia sp.]; phosphatidylethanolamine (144% activity at 0.1 mg per g wet weight of cells) [Burkholderia sp.]; Phospholipase A (125% activity at 0.01 mg) [Burkholderia sp.]
Inhibitors (-): deoxycholate (about 68% residual activity at 6% (v/v)) [Burkholderia sp.]; Dodecyl sulfate (about 40% residual activity at 1% (v/v)) [Burkholderia sp.]; FAD [Burkholderia sp.]; spermidine (80% residual activity at 0.05 mg) [Burkholderia sp.]; Triton X-100 (about 50% residual activity at 2% (v/v)) [Burkholderia sp.]; Tween 20 (about 36% residual activity at 2% (v/v)) [Burkholderia sp.]
KM: 0.05 mM for O2 (at pH 7.0 and 37°C) [Burkholderia sp.]; 0.18 mM for 2,4-dinitrotoluene (at pH 7.0 and 37°C) [Burkholderia sp.]
Specific activity: 2.4 µmol/min/mg (crude extract, at pH 7.0 and 37°C) [Burkholderia sp.]; 37.3 µmol/min/mg (after 15.7fold, at pH 7.0 and 37°C) [Burkholderia sp.]
Subunits: heterotrimer (1 * 52000-71000, 1 * 23000-25500, 1 * 12000-16500, SDS-PAGE) [Burkholderia sp.]
Molecular weight: 100000 Da (gel filtration) [Burkholderia sp.]
pH optimum: 7 [Burkholderia sp.]
pH range: 4-10 (the enzyme is stable when incubated at pH 6 and 7, but its optimal activity is at pH 7.0. The activity is decreased significantly when incubated at pH 4.0, 5.0, 8.0, and 10.0) [Burkholderia sp.]
Temperature optimum: 37 °C [Burkholderia sp.]
Temperature range: 4-45 °C (activity rapidly diminishes when the enzyme is heated above 45°C. At 20°C, the activity is decreased about 25% compared with 37°C. At 15°C, the activity decreases about 85% compared with 37°C, and at 4-5°C, the activity is totally absent) [Burkholderia sp.]
Thermal stability: 4 °C (the enzyme shows 5% to 15% loss in catalytic activity when left at 0-4°C for several weeks) [Burkholderia sp.]; 25-37 °C (the enzyme is stable for 2 days when incubated with substrate at 37°C, 30°C, and 25°C) [Burkholderia sp.]
Cloning: expressed in Escherichia coli PFJS39 cells [Burkholderia sp.]
Purification: ammonium sulfate precipitation, column chromatography, and Sephadex G-100 gel filtration [Burkholderia sp.]
Names used: DNT dioxygenase [Burkholderia sp.]

Leungsakul, T.; Keenan, B.G.; Yin, H.; Smets, B.F.; Wood, T.K. Saturation mutagenesis of 2,4-DNT dioxygenase of Burkholderia sp. strain DNT for enhanced dinitrotoluene degradation (2005), Biotechnol. Bioeng., 92, 416-426.
Organisms: Burkholderia sp., Burkholderia sp. DNT
Protein: dntAd (Q6QUY3) [Burkholderia sp., Burkholderia sp. DNT]
Natural substrates and products: 2,4-dinitrotoluene + NADH + O2 -> 4-methyl-5-nitrocatechol + nitrite + NAD+ [Burkholderia sp., Burkholderia sp. DNT]; no activity with 2,3-dinitrotoluene and 2,5-dinitrotoluene [Burkholderia sp., Burkholderia sp. DNT]
Substrates and products: 2,4-dinitrotoluene + NADH + O2 -> 4-methyl-5-nitrocatechol + nitrite + NAD+ (best substrate) [Burkholderia sp., Burkholderia sp. DNT]; 2,6-dinitrotoluene + NADH + O2 -> 3-methyl-4-nitrocatechol + nitrite + NAD+ [Burkholderia sp., Burkholderia sp. DNT]; 2-nitrotoluene + NADH + H+ + O2 -> 2-nitrobenzyl alcohol + NAD+ + H2O [Burkholderia sp., Burkholderia sp. DNT]; 4-nitrotoluene + NADH + O2 -> 4-methylcatechol + nitrite + NAD+ [Burkholderia sp.]
Variants: I204L (the mutant transforms both 2,6-dinitrotoluene and 2,4-dinitrotoluene 2fold faster than the wild type enzyme and exhibits activity with 2,5- and 2,3-dinitrotoluene) [Burkholderia sp.]; I204Y (the mutant transforms both 2,6-dinitrotoluene 2,5fold faster than the wild type enzyme and exhibits activity with 2,5- and 2,3-dinitrotoluene) [Burkholderia sp.]
Cloning: expressed in Escherichia coli TG1 cells [Burkholderia sp.]
Names used: 2,4-DNT dioxygenase [Burkholderia sp.]; DDO [Burkholderia sp.]

Leungsakul T, L.T.; Keenan B.G, K.B.; Mori M.-A, M.M.; Morton M.D, M.M.; Stuart J.D, S.J.; Smets B.F, S.B.; Wood T.K, W.T. Oxidation of aminonitrotoluenes by 2,4-DNT dioxygenase of Burkholderia sp. strain DNT (2006), Biotechnol. Bioeng., 93, 231-237.
Organisms: Burkholderia sp., Burkholderia sp. DNT
Protein: Q5BM20, dntAb (Q6QUY4), dntAc (Q45695), dntAd (Q6QUY3) (Q5BM20, dntAb (Q6QUY4), dntAc (Q45695), dntAd (Q6QUY3): Q5BM20 i.e flavoprotein reductase DntAa, Q6QUY4 i.e iron-sulfur ferredoxin DntAb, Q45695 i.e. large subunit DntAc, Q6QUY3 i.e. small subunit DntAd) [Burkholderia sp., Burkholderia sp. DNT]
Natural substrates and products: 2,4-dinitrotoluene + NADH + O2 -> 4-methyl-5-nitrocatechol + nitrite + NAD+ [Burkholderia sp., Burkholderia sp. DNT]
Substrates and products: 2-amino-3-nitrotoluene + NADH + H+ + O2 -> 2-amino-3-nitrobenzylalcohol + NAD+ + H2O [Burkholderia sp., Burkholderia sp. DNT]; 2-amino-3-nitrotoluene + NADH + O2 -> 2-amino-3-nitrobenzylalcohol + nitrite + NAD+ (product: 27% yield) [Burkholderia sp., Burkholderia sp. DNT]; 2-amino-5-nitrotoluene + NADH + H+ + O2 -> 2-amino-5-nitrobenzyl alcohol + aminonitrocresol + NAD+ + H2O [Burkholderia sp., Burkholderia sp. DNT]; 2-amino-5-nitrotoluene + NADH + O2 -> 2-amino-5-nitrobenzylalcohol + aminonitrocresol + nitrite + NAD+ (product: 34.4% yield) [Burkholderia sp., Burkholderia sp. DNT]; 2-amino-6-nitrotoluene + NADH + H+ + O2 -> 2-amino-4-nitro-3-cresol + 3-amino-5-nitro-4-cresol + NAD+ + H2O [Burkholderia sp., Burkholderia sp. DNT]; 2-amino-6-nitrotoluene + NADH + O2 -> 2-amino-4-nitro-m-cresol + 3-amino-5-nitro-p-cresol + nitrite + NAD+ (product: 20% yield) [Burkholderia sp., Burkholderia sp. DNT]; 3-amino-4-nitrotoluene + NADH + H+ + O2 -> 3-amino-4-nitrobenzyl alcohol + aminonitrocresol + NAD+ + H2O [Burkholderia sp.]; 3-amino-4-nitrotoluene + NADH + O2 -> 3-amino-4-nitrobenzylalcohol + aminonitrocresol + nitrite + NAD+ (product: 9% yield) [Burkholderia sp., Burkholderia sp. DNT]; 4-amino-2-nitrotoluene + NADH + H+ + O2 -> aminonitrocresol + NAD+ + H2O [Burkholderia sp.]; 4-amino-2-nitrotoluene + NADH + O2 -> aminonitrocresol + nitrite + NAD+ (13% yield) [Burkholderia sp.]; 4-amino-3-nitrotoluene + NADH + O2 -> 4-amino-3-nitrobenzylalcohol + aminonitrocresol + ? [Burkholderia sp.]; 4-amino-3-nitrotoluene + NADH + O2 -> 4-amino-3-nitrobenzylalcohol + aminonitrocresol + nitrite + NAD+ (19% yield) [Burkholderia sp.]; 5-amino-2-nitrotoluene + NADH + H+ + O2 -> 2-amino-5-nitro-o-cresol + NAD+ + H2O [Burkholderia sp.]; 5-amino-2-nitrotoluene + NADH + O2 -> 2-amino-5-nitro-o-cresol + nitrite + NAD+ (product: 24% yield) [Burkholderia sp.]; 2-amino-4-nitrotoluene is not a substrate [Burkholderia sp., Burkholderia sp. DNT]; no substrate: 2-amino-4-nitrotoluene [Burkholderia sp., Burkholderia sp. DNT]
Variants: I204Y (mutation in alpha subunit DntAc, results in two- to fourfold faster oxidization of the aminonitrotoluenes) [Burkholderia sp.]; I204Y (the mutation results in 2-4fold faster oxidization of the aminonitrotoluenes compared to the wild type enzyme) [Burkholderia sp.]
Cloning: expressed in Escherichia coli JVQ2 cells [Burkholderia sp.]
Names used: 2,4-DNT dioxygenase [Burkholderia sp.]; DDO [Burkholderia sp.]

Suen, W.C.; Spain, J.C. Cloning and characterization of Pseudomonas sp. strain DNT genes for 2,4-dinitrotoluene degradation (1993), J. Bacteriol., 175, 1831-1837.
Organisms: Pseudomonas sp., Pseudomonas sp. DNT
Natural substrates and products: 2,4-dinitrotoluene + NADH + O2 -> 4-methyl-5-nitrocatechol + nitrite + NAD+ [Pseudomonas sp., Pseudomonas sp. DNT]
Names used: DNT dioxygenase [Pseudomonas sp.]; dntA [Pseudomonas sp.]

Suen, W.C.; Haigler, B.E.; Spain, J.C. 2,4-Dinitrotoluene dioxygenase from Burkholderia sp. strain DNT: similarity to naphthalene dioxygenase (1996), J. Bacteriol., 178, 4926-4934.
Organisms: Burkholderia sp., Burkholderia sp. DNT
Protein: Q5BM20, dntAb (Q6QUY4), dntAc (Q45695), dntAd (Q6QUY3) (Q5BM20, dntAb (Q6QUY4), dntAc (Q45695), dntAd (Q6QUY3): Q5BM20 i.e flavoprotein reductase DntAa, Q6QUY4 i.e iron-sulfur ferredoxin DntAb, Q45695 i.e. large subunit DntAc, Q6QUY3 i.e. small subunit DntAd) [Burkholderia sp., Burkholderia sp. DNT]
Natural substrates and products: 2,4-dinitrotoluene + NADH + O2 -> 4-methyl-5-nitrocatechol + nitrite + NAD+ [Burkholderia sp., Burkholderia sp. DNT]
Substrates and products: 2-nitrotoluene + NADH + H+ + O2 -> 2-nitrobenzyl alcohol + NAD+ + ? [Burkholderia sp., Burkholderia sp. DNT]; 3-nitrotoluene + NADH + H+ + O2 -> 3-nitrobenzyl alcohol + NAD+ + ? [Burkholderia sp., Burkholderia sp. DNT]; 4-nitrotoluene + NADH + H+ + O2 -> 4-nitrobenzyl alcohol + NAD+ + ? [Burkholderia sp., Burkholderia sp. DNT]; acenaphthene + NADH + H+ + O2 -> 1-acenaphthenol + NAD+ + ? [Burkholderia sp.]; indan + NADH + H+ + O2 -> 1-indanol + 1-indanone + indene + NAD+ [Burkholderia sp.]; indan + NADH + H+ + O2 -> 1-indanol + ? + NAD+ (product: no formation of 1,2-dihydroxyindan) [Burkholderia sp., Burkholderia sp. DNT]; indene + NADH + H+ + O2 -> 1-indenol + 1,2-dihydroxyindan + NAD+ [Burkholderia sp.]; indole + NADH + H+ + O2 -> indigo + NAD+ + ? [Burkholderia sp.]; indoline + NADH + H+ + O2 -> indigo + ? + NAD+ [Burkholderia sp., Burkholderia sp. DNT]; indoline + NADH + H+ + O2 -> indole + NAD+ + ? [Burkholderia sp.]; no activity with anisole, carbazole, and nitrobenzene [Burkholderia sp., Burkholderia sp. DNT]; naphthalene + NADH + H+ + O2 -> (+)-cis-(1R,2S)-dihydroxy-1,2-dihydronaphthalene + NAD+ [Burkholderia sp.]; naphthalene + O2 -> cis-1,2-dihydroxy-1,2-dihydronaphthalene (product: product is formed in 92% enantiomeric excess) [Burkholderia sp., Burkholderia sp. DNT]; phenetole + NADH + H+ + O2 -> phenol + NAD+ + ? [Burkholderia sp.]
Cofactors: NADH [Burkholderia sp.]
Function: physiological function (an Escherichia coli clone that expresses DNT dioxygenase converts dinitrotoluene to 4-methyl-5-nitrocatechol and naphthalene to (+)-cis-(1R,2S)-dihydroxy-1,2-dihydronaphthalene. The enzyme system exhibits similar substrate specificities as naphthalene dioxygenase, both can oxidize such compounds as indole, indan, indene, phenetole, and acenaphthene) [Burkholderia sp.]
Cloning: expressed in Escherichia coli JM109(DE3) cells [Burkholderia sp.]; expression in Escherichia coli [Burkholderia sp.]
Names used: DNT dioxygenase [Burkholderia sp.]; dntA [Burkholderia sp.]

Parales, J.; Parales, R.; Resnick, S.; Gibson, D. Enzyme specificity of 2-nitrotoluene 2,3-dioxygenase from Pseudomonas sp. strain JS42 is determined by the C-terminal region of the alpha-subunit of the oxygenase component (1998), J. Bacteriol., 180, 1194-1199.
Organisms: Burkholderia sp., Burkholderia sp. DNT
Substrates and products: 2,4-dinitrotoluene + NADH + O2 -> 4-methyl-5-nitrocatechol + nitrite + NAD+ (product: formation of 9.54 nmol 3-methylcatechol per mg protein plus 1.06 nmol 2-nitrobenzyl alcohol) [Burkholderia sp., Burkholderia sp. DNT]; 3-nitrotoluene + NADH + O2 -> 4-methylcatechol + nitrite + NAD+ (product: formation of 0.06 nmol 4-methylcatechol per mg protein plus 0.03 nmol 3-nitrobenzyl alcohol) [Burkholderia sp., Burkholderia sp. DNT]; no substrate: 2-nitrotoluene, 3-nitrotoluene [Burkholderia sp., Burkholderia sp. DNT]; naphthalene + O2 -> cis-1,2-dihydroxy-1,2-dihydronaphthalene (product: formation of 0.83 nmol 3-methylcatechol per mg protein) [Burkholderia sp., Burkholderia sp. DNT]
Variants: construction of hybrid dioxygenases with the genes encoding 2-nitrotoluene 2,3-dioxygenase from Pseudomonas sp. strain JS42 and 2,4-dinitrotoluene dioxygenase from Burkholderia sp. strain DNT. The C-terminal region of the large subunit of the oxygenase component is responsible for the enzyme specificity differences observed between 2-nitrotoluene 2,3-dioxygenase and 2,4-dinitrotoluene dioxygenase [Burkholderia sp.]
Names used: 2,4-dinitrotoluene dioxygenase [Burkholderia sp.]; 2,4-DNTDO [Burkholderia sp.]

Parales, R.E.; Emig, M.D.; Lynch, N.A.; Gibson, D.T. Substrate specificities of hybrid naphthalene and 2,4-dinitrotoluene dioxygenase enzyme systems (1998), J. Bacteriol., 180, 2337-2344.
Organisms: Burkholderia sp., Burkholderia sp. DNT
Protein: Q5BM20, dntAb (Q6QUY4), dntAc (Q45695), dntAd (Q6QUY3) (Q5BM20, dntAb (Q6QUY4), dntAc (Q45695), dntAd (Q6QUY3): Q5BM20 i.e flavoprotein reductase DntAa, Q6QUY4 i.e iron-sulfur ferredoxin DntAb, Q45695 i.e. large subunit DntAc, Q6QUY3 i.e. small subunit DntAd) [Burkholderia sp., Burkholderia sp. DNT]
Natural substrates and products: 2,4-dinitrotoluene + NADH + H+ + O2 -> 4-methyl-5-nitrocatechol + nitrite + NAD+ [Burkholderia sp., Burkholderia sp. DNT]
Substrates and products: 2-nitrotoluene + NADH + H+ + O2 -> 2-nitrobenzyl alcohol + NAD+ + ? [Burkholderia sp., Burkholderia sp. DNT]; naphthalene + NADH + H+ + O2 -> (+)-cis-(1R,2S)-dihydroxy-1,2-dihydronaphthalene + NAD+ + ? [Burkholderia sp., Burkholderia sp. DNT]; naphthalene + NADH + H+ + O2 -> (1R,2S)-cis-1,2-dihydroxy-1,2-dihydronaphthalene + NAD+ [Burkholderia sp., Burkholderia sp. DNT]
Cofactors: NADH [Burkholderia sp.]
Specific activity: 0.38 µmol/min/mg (with naphthalene as substrate, pH and temperature not specified in the publication) [Burkholderia sp.]
Variants: engineering of hybrid dioxygenase enzymes coexpressing genes from naphthalene and 2,4-dinitrotoluene dioxygenases in Escherichia coli. In the active hybrids, replacement of small subunits affects the rate of product formation but has no effect on the substrate range, regiospecificity, or enantiomeric purity of oxidation products with the substrates tested. The small subunit of the oxygenase is essential for activity but does not play a major role in determining the specificity of these enzymes. Introduction of the small subunit of 2-nitrotolene synthase from Pseudomonas sp. strain JS42 leads to 30% reduction in product formation from naphthalene and dinitrotoluene [Burkholderia sp.]
Subunits: x * 50000, SDS-PAGE [Burkholderia sp.]
Molecular weight: 50000 Da (x * 50000, SDS-PAGE) [Burkholderia sp.]
Cloning: expressed in Escherichia coli JM109(DE3) cells [Burkholderia sp.]
Names used: DNTDO [Burkholderia sp.]

Lin, J.M.; Stark, B.C.; Webster, D.A. Effects of Vitreoscilla hemoglobin on the 2,4-dinitrotoluene (2,4-DNT) dioxygenase activity of Burkholderia and on 2,4-DNT degradation in two-phase bioreactors (2003), J. Ind. Microbiol. Biotechnol., 30, 362-368.
Organisms: Burkholderia sp., Burkholderia sp. DNT
Natural substrates and products: 2,4-dinitrotoluene + NADH + H+ + O2 -> 4-methyl-5-nitrocatechol + nitrite + NAD+ [Burkholderia sp., Burkholderia sp. DNT]
Activators (+): Vitreoscilla hemoglobin (74% increase of activity at 0.04 mM) [Burkholderia sp.]
KM: 0.04 mM for 2,4-dinitrotoluene (at pH 7.2 and 37°C) [Burkholderia sp.]
Specific activity: 19 µmol/min/mg (crude enzyme, at pH 7.2 and 37°C) [Burkholderia sp.]; 385 µmol/min/mg (after 20.3fold purification, at pH 7.2 and 37°C) [Burkholderia sp.]
Localisation: cytosol [Burkholderia sp.]
Molecular weight: 171000 Da (calculated from amino acid sequence) [Burkholderia sp.]; 187000 Da (gel filtration) [Burkholderia sp.]
Purification: DEAE cellulose column chromatography and Sephadex G150 gel filtration [Burkholderia sp.]
Names used: 2,4-DNT dioxygenase [Burkholderia sp.]

Fish P.A, F.P.; Webster D.A, W.D.; Stark B.C, S.B. Vitreoscilla hemoglobin enhances the first step in 2,4-dinitrotoluene degradation in vitro and at low aeration in vivo (2000), J. Mol. Catal. B, 9, 75-82.
Organisms: Burkholderia sp., Burkholderia sp. DNT
Natural substrates and products: 2,4-dinitrotoluene + NADH + H+ + O2 -> 4-methyl-5-nitrocatechol + nitrite + NAD+ [Burkholderia sp., Burkholderia sp. DNT]
Activators (+): Vitreoscilla hemoglobin (stimulates enzyme levels and/or activity) [Burkholderia sp.]
Cloning: expressed in Escherichia coli JM109 cells [Burkholderia sp.]
Names used: DNT dioxygenase [Burkholderia sp.]; dntA [Burkholderia sp.]

Kuece, P.; Coral, G.; Kantar, C. Biodegradation of 2,4-dinitrotoluene (DNT) by Arthrobacter sp. K1 isolated from a crude oil contaminated soil (2015), Ann. Microbiol., 65, 467-476 .
Organisms: Microbacterium saccharophilum
Natural substrates and products: 2,4-dinitrotoluene + NADH + O2 -> 4-methyl-5-nitrocatechol + nitrite + NAD+
Cofactors: NADH
Names used: 2,4-DNT dioxygenase; dntA